MNXR139859: RXN-9146.c

Reaction: validone 7-phosphate (MNXM9223) = valienone 7-phosphate (MNXM9225)
Not balanced or not checked.

The same reaction in each source database:
- KEGG R11236: Valienone 7-phosphate <=> Validone 7-phosphate
- ModelSEED rxn25391 (RXN-9146.c): 2 H+ + valienone-7-phosphate = validone-7-phosphate
